Organism: Mus musculus

Receptors in cell-cell communication lists:
- Adora1 (Adenosine receptor A1): listed by CellChatDB v2; Adenosine signalling; non-protein signaling; PMID 32514150
- Adora2a (Adenosine receptor A2a): listed by CellChatDB v2; Adenosine signalling; non-protein signaling; PMID 32514154
- Adora2b (Adenosine receptor A2b): listed by CellChatDB v2; Adenosine signalling; non-protein signaling; PMID 32514158
- Adora3 (Adenosine receptor A3): listed by CellChatDB v2; Adenosine signalling; non-protein signaling; PMID 32514162

Ligand: Slc29a3+Nt5e